# Serine/threonine-protein kinase TOR2 (TOR2, YKL203C, UniProt P32600); also called Dominant rapamycin resistance protein 2, Phosphatidylinositol 4-kinase TOR2, PI4-kinase TOR2, PI4K TOR2, PtdIns-4-kinase TOR2, Target of rapamycin kinase 2, Temperature-sensitive CSG2 suppressor protein 14

Organism: Saccharomyces cerevisiae S288C
EC: 2.7.1.67, 2.7.11.1
Location: Cell membrane; Peripheral membrane protein; Cytoplasmic side. Vacuole membrane; Peripheral membrane protein; Cytoplasmic side.
General function: Involved in 1-phosphatidylinositol 4-kinase activity
Specific function: Phosphatidylinositol 3-kinase homolog, component of both TORC1 and TORC2. TORC1 regulates multiple cellular processes to control cell growth in response to environmental signals. Nutrient limitation and environmental stress signals cause inactivation of TORC1. Active TORC1 positively controls ribosome biogenesis via control of rRNA, ribosomal protein and tRNA gene expression, and rRNA processing. TORC1 positively controls protein biosynthesis by regulation of mRNA stability, translation initiation factor activity, and high-affinity amino acid permeases that serve to provide amino acids for use by the translation machinery. TORC1 also promotes growth by sequestering a number of nutrient and general stress-responsive transcription factors in the cytoplasm. TORC1 negatively controls macroautophagy, a process to recycle surplus cytoplasmic mass under nutrient starvation conditions. TORC1 controls many of these processes via TIP41-TAP42-mediated inhibition of the type 2A-related phosphatases PP2A and SIT4. TORC2 regulates cell cycle-dependent polarization of the actin- cytoskeleton, cell wall integrity, and receptor endocytosis. TORC2 controls polarity of the actin cytoskeleton, which is required for orienting the secretory pathway toward discrete growth sites, via the RHO1/PKC1/MAPK cell integrity pathway by activating the RHO1 guanine nucleotide exchange factor ROM2. TORC2 phosphorylates the AGC kinase YPK2, an upstream effector of the cell integrity pathway. TORC2 negatively regulates calcineurin-dependent stress signaling via phosphorylation of its effector SLM1-SLM2

## Pathways
TOR signalling pathway: Rapamycin based repression (PW002514)

## Reactions
Type 2A phosphatase activator TIP41 + phosphate => Phosphorylated TIP41

## Metabolites
phosphate

## Gene Ontology
Function: transferase activity; transferase activity, transferring phosphorus-containing groups; binding; phosphotransferase activity, alcohol group as acceptor; catalytic activity

## References
PMID 8387896, PMID 8196765, PMID 7606777, PMID 8846782, PMID 8741837, PMID 8943012, PMID 9843498, PMID 9539725, PMID 10329624, PMID 10198052, PMID 10604478, PMID 10973982, PMID 11741537, PMID 12408816, PMID 12631735, PMID 14593073, PMID 15620355, PMID 15372071, PMID 16002396, PMID 15689497, PMID 16055732, PMID 16959779, PMID 18407956